Adenosine Monophosphate
Caenorhabditis elegans, Comparative Toxicogenomics Database, MeSH D000249

Interactions in context:
- [Adenosine Monophosphate co-treated with Ivermectin] results in increased activity of [GLC-1 protein binds to GLC-2 protein] (PMID 17408576)
- [Ivermectin results in increased susceptibility to Adenosine Monophosphate] results in increased activity of [GLC-1 protein binds to GLC-2 protein] (PMID 17408576)

Effects on cell and tissue processes:
- [[Adenosine Monophosphate co-treated with Ivermectin] results in increased activity of [GLC-1 protein binds to GLC-2 protein]] which affects adult locomotory behavior, in Corpus Striatum (PMID 17408576)
